Ceramide synthase 4 (gene CERS4, UniProt Q9HA82, HMDBP11632); also called CerS4, LAG1 longevity assurance homolog 4

Organism: Homo sapiens
EC: 2.3.1.-, 2.3.1.24
Specific function: May be either a bona fide (dihydro)ceramide synthase or a modulator of its activity. When overexpressed in cells is involved in the production of sphingolipids containing different fatty acid donors (N-linked stearoyl- (C18) or arachidoyl- (C20) ceramides) in a fumonisin B1-independent manner (By similarity).

Reactions
Acyl-CoA+Sphingosine = Coenzyme A+N-Acylsphingosine (experimental data; R01496)
Acyl-CoA+Sphinganine = Coenzyme A+Dihydroceramide (experimental data; R06517)

Pathways
sphingolipid metabolism

Associated metabolites
Sphingosine; Coenzyme A; Sphinganine

Gene Ontology
Biological process: sphingolipid biosynthetic process; ceramide biosynthetic process; phospholipid metabolic process; small molecule metabolic process
Cellular component: nuclear membrane; integral to membrane; endoplasmic reticulum membrane
Molecular function: sphingosine N-acyltransferase activity; sequence-specific DNA binding; sequence-specific DNA binding transcription factor activity